4'-hydroxychalcone
Homo sapiens, Comparative Toxicogenomics Database, MeSH C561448

4'-hydroxychalcone binds to protein:
- SHBG (PMID 25349334)

Effects on cell and tissue processes:
- 4'-hydroxychalcone results in decreased glutathione transferase activity, in Erythrocytes (PMID 29473699)
